TGFB1 signaling via SMAD-dependent/independent pathways
Teaming Up for Trouble: Cancer Cells, Transforming Growth Factor-β1 Signaling and the Epigenetic Corruption of Stromal Naïve Fibroblasts. Sergio Lamprecht, et al. Cancers (Basel). 2018 Mar;10(3):61. PMC5876636, F2

Cancer-derived TGF-β1 reshapes the epigenetic signature of normal stromal fibroblasts surrounding a growing tumor via SMAD-dependent and SMAD-independent signaling pathways. For clarity’s sake, only the SMAD-dependent pathway is shown. TGF-β1 signaling induces changes in nuclear enzymes and regulatory proteins such as DNMTs, histone-modifying enzymes and BET proteins governing the multi-tiered epigenetic program of fibroblast cells. The outcome is chromatin reprogramming and the generation in the tumor microenvironment (TME) of pro-tumorigenic CAFs bearing a stable phenotype. CAFs, in turn, secrete TGF-β1 and therefore participate in a vicious pro-tumorigenic cycle shown in . Target candidate genes denote stromal fibroblast genes known to be regulated by TGF-β for which, in contrast to target genes, experimental evidence for TGF-β reshaping of epigenetic landscape is, to date, circumstantial. This figure is based on selected papers discussed in the review presenting evidence for TGF-β1-induced alterations in the epigenetic signature of stromal fibroblasts during trans-differentiation to CAFs in cancer (target genes) or in myofibroblasts resident in non-neoplastic fibrotic loci (candidate genes). Green arrow: up-regulation. Red arrow: down-regulation. In brackets: the coded protein. Co-F: co-factors.

Automatic matches of the figure's words to Homo sapiens gene names (unchecked): TGFB1, PLOD2, THY1, VCAN
